Organism: Bos taurus

Pathways
Cardiolipin Biosynthesis CL(18:0/22:6(4Z,7Z,10Z,13Z,16Z,19Z)/18:2(9Z,12Z)/22:6(4Z,7Z,10Z,13Z,16Z,19Z)) (SMP0078592); Cardiolipin Biosynthesis CL(18:0/22:6(4Z,7Z,10Z,13Z,16Z,19Z)/20:4(5Z,8Z,11Z,14Z)/18:0) (SMP0078593); Cardiolipin Biosynthesis CL(18:0/22:6(4Z,7Z,10Z,13Z,16Z,19Z)/20:4(5Z,8Z,11Z,14Z)/20:4(5Z,8Z,11Z,14Z)) (SMP0078594); Cardiolipin Biosynthesis CL(18:0/22:6(4Z,7Z,10Z,13Z,16Z,19Z)/20:4(5Z,8Z,11Z,14Z)/22:6(4Z,7Z,10Z,13Z,16Z,19Z)) (SMP0078595); Cardiolipin Biosynthesis CL(18:0/22:6(4Z,7Z,10Z,13Z,16Z,19Z)/22:5(4Z,7Z,10Z,13Z,16Z)/18:0) (SMP0078596); Cardiolipin Biosynthesis CL(18:0/22:6(4Z,7Z,10Z,13Z,16Z,19Z)/22:5(4Z,7Z,10Z,13Z,16Z)/22:5(4Z,7Z,10Z,13Z,16Z)) (SMP0078597); Cardiolipin Biosynthesis CL(18:0/22:6(4Z,7Z,10Z,13Z,16Z,19Z)/22:5(4Z,7Z,10Z,13Z,16Z)/22:5(7Z,10Z,13Z,16Z,19Z)) (SMP0078598); Cardiolipin Biosynthesis CL(18:0/22:6(4Z,7Z,10Z,13Z,16Z,19Z)/22:5(4Z,7Z,10Z,13Z,16Z)/22:6(4Z,7Z,10Z,13Z,16Z,19Z)) (SMP0078599); Cardiolipin Biosynthesis CL(18:0/22:6(4Z,7Z,10Z,13Z,16Z,19Z)/22:5(7Z,10Z,13Z,16Z,19Z)/18:0) (SMP0078600); Cardiolipin Biosynthesis CL(18:0/22:6(4Z,7Z,10Z,13Z,16Z,19Z)/22:5(7Z,10Z,13Z,16Z,19Z)/22:5(4Z,7Z,10Z,13Z,16Z)) (SMP0078601); Cardiolipin Biosynthesis CL(18:0/22:6(4Z,7Z,10Z,13Z,16Z,19Z)/22:5(7Z,10Z,13Z,16Z,19Z)/22:5(7Z,10Z,13Z,16Z,19Z)) (SMP0078602); Cardiolipin Biosynthesis CL(18:0/22:6(4Z,7Z,10Z,13Z,16Z,19Z)/22:5(7Z,10Z,13Z,16Z,19Z)/22:6(4Z,7Z,10Z,13Z,16Z,19Z)) (SMP0078603); Cardiolipin Biosynthesis CL(18:0/22:6(4Z,7Z,10Z,13Z,16Z,19Z)/22:6(4Z,7Z,10Z,13Z,16Z,19Z)/16:0) (SMP0078604); Cardiolipin Biosynthesis CL(18:0/22:6(4Z,7Z,10Z,13Z,16Z,19Z)/22:6(4Z,7Z,10Z,13Z,16Z,19Z)/16:1(9Z)) (SMP0078605); Cardiolipin Biosynthesis CL(18:0/22:6(4Z,7Z,10Z,13Z,16Z,19Z)/22:6(4Z,7Z,10Z,13Z,16Z,19Z)/18:0) (SMP0078606); Cardiolipin Biosynthesis CL(18:0/22:6(4Z,7Z,10Z,13Z,16Z,19Z)/22:6(4Z,7Z,10Z,13Z,16Z,19Z)/18:1(11Z)) (SMP0078607); Cardiolipin Biosynthesis CL(18:0/22:6(4Z,7Z,10Z,13Z,16Z,19Z)/22:6(4Z,7Z,10Z,13Z,16Z,19Z)/18:1(9Z)) (SMP0078608); Cardiolipin Biosynthesis CL(18:0/22:6(4Z,7Z,10Z,13Z,16Z,19Z)/22:6(4Z,7Z,10Z,13Z,16Z,19Z)/18:2(9Z,12Z)) (SMP0078609); Cardiolipin Biosynthesis CL(18:0/22:6(4Z,7Z,10Z,13Z,16Z,19Z)/22:6(4Z,7Z,10Z,13Z,16Z,19Z)/20:4(5Z,8Z,11Z,14Z)) (SMP0078610); Cardiolipin Biosynthesis CL(18:0/22:6(4Z,7Z,10Z,13Z,16Z,19Z)/22:6(4Z,7Z,10Z,13Z,16Z,19Z)/22:5(4Z,7Z,10Z,13Z,16Z)) (SMP0078611); Cardiolipin Biosynthesis CL(18:0/22:6(4Z,7Z,10Z,13Z,16Z,19Z)/22:6(4Z,7Z,10Z,13Z,16Z,19Z)/22:5(7Z,10Z,13Z,16Z,19Z)) (SMP0078612); Cardiolipin Biosynthesis CL(18:0/22:6(4Z,7Z,10Z,13Z,16Z,19Z)/22:6(4Z,7Z,10Z,13Z,16Z,19Z)/22:6(4Z,7Z,10Z,13Z,16Z,19Z)) (SMP0078613); Cardiolipin Biosynthesis CL(18:1(11Z)/16:0/18:1(11Z)/16:0) (SMP0078614); Cardiolipin Biosynthesis CL(18:1(11Z)/16:0/18:1(11Z)/16:1(9Z)) (SMP0078615); Cardiolipin Biosynthesis CL(18:1(11Z)/16:0/18:1(11Z)/18:0) (SMP0078616); Cardiolipin Biosynthesis CL(18:1(11Z)/16:0/18:1(11Z)/18:1(11Z)) (SMP0078617); Cardiolipin Biosynthesis CL(18:1(11Z)/16:0/18:1(11Z)/18:1(9Z)) (SMP0078618); Cardiolipin Biosynthesis CL(18:1(11Z)/16:0/18:1(11Z)/18:2(9Z,12Z)) (SMP0078619); Cardiolipin Biosynthesis CL(18:1(11Z)/16:0/18:1(11Z)/20:4(5Z,8Z,11Z,14Z)) (SMP0078620); Cardiolipin Biosynthesis CL(18:1(11Z)/16:0/18:1(11Z)/22:5(4Z,7Z,10Z,13Z,16Z)) (SMP0078621); Cardiolipin Biosynthesis CL(18:1(11Z)/16:0/18:1(11Z)/22:5(7Z,10Z,13Z,16Z,19Z)) (SMP0078622); Cardiolipin Biosynthesis CL(18:1(11Z)/16:0/18:1(11Z)/22:6(4Z,7Z,10Z,13Z,16Z,19Z)) (SMP0078623); Cardiolipin Biosynthesis CL(18:1(11Z)/16:0/18:1(9Z)/16:0) (SMP0078624); Cardiolipin Biosynthesis CL(18:1(11Z)/16:0/18:1(9Z)/16:1(9Z)) (SMP0078625); Cardiolipin Biosynthesis CL(18:1(11Z)/16:0/18:1(9Z)/18:0) (SMP0078626); Cardiolipin Biosynthesis CL(18:1(11Z)/16:0/18:1(9Z)/18:1(11Z)) (SMP0078627); Cardiolipin Biosynthesis CL(18:1(11Z)/16:0/18:1(9Z)/18:1(9Z)) (SMP0078628); Cardiolipin Biosynthesis CL(18:1(11Z)/16:0/18:1(9Z)/18:2(9Z,12Z)) (SMP0078629); Cardiolipin Biosynthesis CL(18:1(11Z)/16:0/18:1(9Z)/20:4(5Z,8Z,11Z,14Z)) (SMP0078630); Cardiolipin Biosynthesis CL(18:1(11Z)/16:0/18:1(9Z)/22:5(4Z,7Z,10Z,13Z,16Z)) (SMP0078631); Cardiolipin Biosynthesis CL(18:1(11Z)/16:0/18:1(9Z)/22:5(7Z,10Z,13Z,16Z,19Z)) (SMP0078632); Cardiolipin Biosynthesis CL(18:1(11Z)/16:0/18:1(9Z)/22:6(4Z,7Z,10Z,13Z,16Z,19Z)) (SMP0078633); Cardiolipin Biosynthesis CL(18:1(11Z)/16:0/18:2(9Z,12Z)/16:0) (SMP0078634); Cardiolipin Biosynthesis CL(18:1(11Z)/16:0/18:2(9Z,12Z)/18:1(11Z)) (SMP0078635); Cardiolipin Biosynthesis CL(18:1(11Z)/16:0/18:2(9Z,12Z)/18:1(9Z)) (SMP0078636); Cardiolipin Biosynthesis CL(18:1(11Z)/16:0/18:2(9Z,12Z)/18:2(9Z,12Z)) (SMP0078637); Cardiolipin Biosynthesis CL(18:1(11Z)/16:0/20:4(5Z,8Z,11Z,14Z)/16:0) (SMP0078638); Cardiolipin Biosynthesis CL(18:1(11Z)/16:0/20:4(5Z,8Z,11Z,14Z)/18:1(11Z)) (SMP0078639); Cardiolipin Biosynthesis CL(18:1(11Z)/16:0/20:4(5Z,8Z,11Z,14Z)/18:1(9Z)) (SMP0078640); Cardiolipin Biosynthesis CL(18:1(11Z)/16:0/20:4(5Z,8Z,11Z,14Z)/20:4(5Z,8Z,11Z,14Z)) (SMP0078641); Cardiolipin Biosynthesis CL(18:1(11Z)/16:0/22:5(4Z,7Z,10Z,13Z,16Z)/16:0) (SMP0078642); Cardiolipin Biosynthesis CL(18:1(11Z)/16:0/22:5(4Z,7Z,10Z,13Z,16Z)/18:1(11Z)) (SMP0078643); Cardiolipin Biosynthesis CL(18:1(11Z)/16:0/22:5(4Z,7Z,10Z,13Z,16Z)/18:1(9Z)) (SMP0078644); Cardiolipin Biosynthesis CL(18:1(11Z)/16:0/22:5(4Z,7Z,10Z,13Z,16Z)/22:5(4Z,7Z,10Z,13Z,16Z)) (SMP0078645); Cardiolipin Biosynthesis CL(18:1(11Z)/16:0/22:5(4Z,7Z,10Z,13Z,16Z)/22:5(7Z,10Z,13Z,16Z,19Z)) (SMP0078646); Cardiolipin Biosynthesis CL(18:1(11Z)/16:0/22:5(7Z,10Z,13Z,16Z,19Z)/16:0) (SMP0078647); Cardiolipin Biosynthesis CL(18:1(11Z)/16:0/22:5(7Z,10Z,13Z,16Z,19Z)/18:1(11Z)) (SMP0078648); Cardiolipin Biosynthesis CL(18:1(11Z)/16:0/22:5(7Z,10Z,13Z,16Z,19Z)/18:1(9Z)) (SMP0078649); Cardiolipin Biosynthesis CL(18:1(11Z)/16:0/22:5(7Z,10Z,13Z,16Z,19Z)/22:5(4Z,7Z,10Z,13Z,16Z)) (SMP0078650); Cardiolipin Biosynthesis CL(18:1(11Z)/16:0/22:5(7Z,10Z,13Z,16Z,19Z)/22:5(7Z,10Z,13Z,16Z,19Z)) (SMP0078651); Cardiolipin Biosynthesis CL(18:1(11Z)/16:0/22:6(4Z,7Z,10Z,13Z,16Z,19Z)/16:0) (SMP0078652); Cardiolipin Biosynthesis CL(18:1(11Z)/16:0/22:6(4Z,7Z,10Z,13Z,16Z,19Z)/18:1(11Z)) (SMP0078653); Cardiolipin Biosynthesis CL(18:1(11Z)/16:0/22:6(4Z,7Z,10Z,13Z,16Z,19Z)/18:1(9Z)) (SMP0078654); Cardiolipin Biosynthesis CL(18:1(11Z)/16:0/22:6(4Z,7Z,10Z,13Z,16Z,19Z)/22:6(4Z,7Z,10Z,13Z,16Z,19Z)) (SMP0078655); Cardiolipin Biosynthesis CL(18:1(11Z)/16:1(9Z)/18:1(11Z)/16:1(9Z)) (SMP0078656); Cardiolipin Biosynthesis CL(18:1(11Z)/16:1(9Z)/18:1(11Z)/18:1(11Z)) (SMP0078657); Cardiolipin Biosynthesis CL(18:1(11Z)/16:1(9Z)/18:1(11Z)/18:1(9Z)) (SMP0078658); Cardiolipin Biosynthesis CL(18:1(11Z)/16:1(9Z)/18:1(11Z)/18:2(9Z,12Z)) (SMP0078659); Cardiolipin Biosynthesis CL(18:1(11Z)/16:1(9Z)/18:1(11Z)/20:4(5Z,8Z,11Z,14Z)) (SMP0078660); Cardiolipin Biosynthesis CL(18:1(11Z)/16:1(9Z)/18:1(11Z)/22:5(4Z,7Z,10Z,13Z,16Z)) (SMP0078661); Cardiolipin Biosynthesis CL(18:1(11Z)/16:1(9Z)/18:1(11Z)/22:5(7Z,10Z,13Z,16Z,19Z)) (SMP0078662); Cardiolipin Biosynthesis CL(18:1(11Z)/16:1(9Z)/18:1(11Z)/22:6(4Z,7Z,10Z,13Z,16Z,19Z)) (SMP0078663); Cardiolipin Biosynthesis CL(18:1(11Z)/16:1(9Z)/18:1(9Z)/16:0) (SMP0078664); Cardiolipin Biosynthesis CL(18:1(11Z)/16:1(9Z)/18:1(9Z)/16:1(9Z)) (SMP0078665); Cardiolipin Biosynthesis CL(18:1(11Z)/16:1(9Z)/18:1(9Z)/18:0) (SMP0078666); Cardiolipin Biosynthesis CL(18:1(11Z)/16:1(9Z)/18:1(9Z)/18:1(11Z)) (SMP0078667); Cardiolipin Biosynthesis CL(18:1(11Z)/16:1(9Z)/18:1(9Z)/18:1(9Z)) (SMP0078668); Cardiolipin Biosynthesis CL(18:1(11Z)/16:1(9Z)/18:1(9Z)/18:2(9Z,12Z)) (SMP0078669); Cardiolipin Biosynthesis CL(18:1(11Z)/16:1(9Z)/18:1(9Z)/20:4(5Z,8Z,11Z,14Z)) (SMP0078670); Cardiolipin Biosynthesis CL(18:1(11Z)/16:1(9Z)/18:1(9Z)/22:5(4Z,7Z,10Z,13Z,16Z)) (SMP0078671); Cardiolipin Biosynthesis CL(18:1(11Z)/16:1(9Z)/18:1(9Z)/22:5(7Z,10Z,13Z,16Z,19Z)) (SMP0078672); Cardiolipin Biosynthesis CL(18:1(11Z)/16:1(9Z)/18:1(9Z)/22:6(4Z,7Z,10Z,13Z,16Z,19Z)) (SMP0078673); Cardiolipin Biosynthesis CL(18:1(11Z)/16:1(9Z)/18:2(9Z,12Z)/16:1(9Z)) (SMP0078674); Cardiolipin Biosynthesis CL(18:1(11Z)/16:1(9Z)/18:2(9Z,12Z)/18:1(11Z)) (SMP0078675); Cardiolipin Biosynthesis CL(18:1(11Z)/16:1(9Z)/18:2(9Z,12Z)/18:1(9Z)) (SMP0078676); Cardiolipin Biosynthesis CL(18:1(11Z)/16:1(9Z)/18:2(9Z,12Z)/18:2(9Z,12Z)) (SMP0078677); Cardiolipin Biosynthesis CL(18:1(11Z)/16:1(9Z)/20:4(5Z,8Z,11Z,14Z)/16:1(9Z)) (SMP0078678); Cardiolipin Biosynthesis CL(18:1(11Z)/16:1(9Z)/20:4(5Z,8Z,11Z,14Z)/18:1(11Z)) (SMP0078679); Cardiolipin Biosynthesis CL(18:1(11Z)/16:1(9Z)/20:4(5Z,8Z,11Z,14Z)/18:1(9Z)) (SMP0078680); Cardiolipin Biosynthesis CL(18:1(11Z)/16:1(9Z)/20:4(5Z,8Z,11Z,14Z)/20:4(5Z,8Z,11Z,14Z)) (SMP0078681); Cardiolipin Biosynthesis CL(18:1(11Z)/16:1(9Z)/22:5(4Z,7Z,10Z,13Z,16Z)/16:1(9Z)) (SMP0078682); Cardiolipin Biosynthesis CL(18:1(11Z)/16:1(9Z)/22:5(4Z,7Z,10Z,13Z,16Z)/18:1(11Z)) (SMP0078683); Cardiolipin Biosynthesis CL(18:1(11Z)/16:1(9Z)/22:5(4Z,7Z,10Z,13Z,16Z)/18:1(9Z)) (SMP0078684); Cardiolipin Biosynthesis CL(18:1(11Z)/16:1(9Z)/22:5(4Z,7Z,10Z,13Z,16Z)/22:5(4Z,7Z,10Z,13Z,16Z)) (SMP0078685); Cardiolipin Biosynthesis CL(18:1(11Z)/16:1(9Z)/22:5(4Z,7Z,10Z,13Z,16Z)/22:5(7Z,10Z,13Z,16Z,19Z)) (SMP0078686); Cardiolipin Biosynthesis CL(18:1(11Z)/16:1(9Z)/22:5(7Z,10Z,13Z,16Z,19Z)/16:1(9Z)) (SMP0078687); Cardiolipin Biosynthesis CL(18:1(11Z)/16:1(9Z)/22:5(7Z,10Z,13Z,16Z,19Z)/18:1(11Z)) (SMP0078688); Cardiolipin Biosynthesis CL(18:1(11Z)/16:1(9Z)/22:5(7Z,10Z,13Z,16Z,19Z)/18:1(9Z)) (SMP0078689); Cardiolipin Biosynthesis CL(18:1(11Z)/16:1(9Z)/22:5(7Z,10Z,13Z,16Z,19Z)/22:5(4Z,7Z,10Z,13Z,16Z)) (SMP0078690); Cardiolipin Biosynthesis CL(18:1(11Z)/16:1(9Z)/22:5(7Z,10Z,13Z,16Z,19Z)/22:5(7Z,10Z,13Z,16Z,19Z)) (SMP0078691); Cardiolipin Biosynthesis CL(18:1(11Z)/16:1(9Z)/22:6(4Z,7Z,10Z,13Z,16Z,19Z)/16:1(9Z)) (SMP0078692); Cardiolipin Biosynthesis CL(18:1(11Z)/16:1(9Z)/22:6(4Z,7Z,10Z,13Z,16Z,19Z)/18:1(11Z)) (SMP0078693); Cardiolipin Biosynthesis CL(18:1(11Z)/16:1(9Z)/22:6(4Z,7Z,10Z,13Z,16Z,19Z)/18:1(9Z)) (SMP0078694); Cardiolipin Biosynthesis CL(18:1(11Z)/16:1(9Z)/22:6(4Z,7Z,10Z,13Z,16Z,19Z)/22:6(4Z,7Z,10Z,13Z,16Z,19Z)) (SMP0078695); Cardiolipin Biosynthesis CL(18:1(11Z)/18:0/18:1(11Z)/16:1(9Z)) (SMP0078696); Cardiolipin Biosynthesis CL(18:1(11Z)/18:0/18:1(11Z)/18:0) (SMP0078697); Cardiolipin Biosynthesis CL(18:1(11Z)/18:0/18:1(11Z)/18:1(11Z)) (SMP0078698); Cardiolipin Biosynthesis CL(18:1(11Z)/18:0/18:1(11Z)/18:1(9Z)) (SMP0078699); Cardiolipin Biosynthesis CL(18:1(11Z)/18:0/18:1(11Z)/18:2(9Z,12Z)) (SMP0078700); Cardiolipin Biosynthesis CL(18:1(11Z)/18:0/18:1(11Z)/20:4(5Z,8Z,11Z,14Z)) (SMP0078701); Cardiolipin Biosynthesis CL(18:1(11Z)/18:0/18:1(11Z)/22:5(4Z,7Z,10Z,13Z,16Z)) (SMP0078702); Cardiolipin Biosynthesis CL(18:1(11Z)/18:0/18:1(11Z)/22:5(7Z,10Z,13Z,16Z,19Z)) (SMP0078703); Cardiolipin Biosynthesis CL(18:1(11Z)/18:0/18:1(11Z)/22:6(4Z,7Z,10Z,13Z,16Z,19Z)) (SMP0078704); Cardiolipin Biosynthesis CL(18:1(11Z)/18:0/18:1(9Z)/16:0) (SMP0078705); Cardiolipin Biosynthesis CL(18:1(11Z)/18:0/18:1(9Z)/16:1(9Z)) (SMP0078706); Cardiolipin Biosynthesis CL(18:1(11Z)/18:0/18:1(9Z)/18:0) (SMP0078707); Cardiolipin Biosynthesis CL(18:1(11Z)/18:0/18:1(9Z)/18:1(11Z)) (SMP0078708); Cardiolipin Biosynthesis CL(18:1(11Z)/18:0/18:1(9Z)/18:1(9Z)) (SMP0078709); Cardiolipin Biosynthesis CL(18:1(11Z)/18:0/18:1(9Z)/18:2(9Z,12Z)) (SMP0078710); Cardiolipin Biosynthesis CL(18:1(11Z)/18:0/18:1(9Z)/20:4(5Z,8Z,11Z,14Z)) (SMP0078711); Cardiolipin Biosynthesis CL(18:1(11Z)/18:0/18:1(9Z)/22:5(4Z,7Z,10Z,13Z,16Z)) (SMP0078712); Cardiolipin Biosynthesis CL(18:1(11Z)/18:0/18:1(9Z)/22:5(7Z,10Z,13Z,16Z,19Z)) (SMP0078713); Cardiolipin Biosynthesis CL(18:1(11Z)/18:0/18:1(9Z)/22:6(4Z,7Z,10Z,13Z,16Z,19Z)) (SMP0078714); Cardiolipin Biosynthesis CL(18:1(11Z)/18:0/18:2(9Z,12Z)/18:0) (SMP0078715); Cardiolipin Biosynthesis CL(18:1(11Z)/18:0/18:2(9Z,12Z)/18:1(11Z)) (SMP0078716); Cardiolipin Biosynthesis CL(18:1(11Z)/18:0/18:2(9Z,12Z)/18:1(9Z)) (SMP0078717); Cardiolipin Biosynthesis CL(18:1(11Z)/18:0/18:2(9Z,12Z)/18:2(9Z,12Z)) (SMP0078718); Cardiolipin Biosynthesis CL(18:1(11Z)/18:0/20:4(5Z,8Z,11Z,14Z)/18:0) (SMP0078719); Cardiolipin Biosynthesis CL(18:1(11Z)/18:0/20:4(5Z,8Z,11Z,14Z)/18:1(11Z)) (SMP0078720); Cardiolipin Biosynthesis CL(18:1(11Z)/18:0/20:4(5Z,8Z,11Z,14Z)/18:1(9Z)) (SMP0078721); Cardiolipin Biosynthesis CL(18:1(11Z)/18:0/20:4(5Z,8Z,11Z,14Z)/20:4(5Z,8Z,11Z,14Z)) (SMP0078722); Cardiolipin Biosynthesis CL(18:1(11Z)/18:0/22:5(4Z,7Z,10Z,13Z,16Z)/18:0) (SMP0078723); Cardiolipin Biosynthesis CL(18:1(11Z)/18:0/22:5(4Z,7Z,10Z,13Z,16Z)/18:1(11Z)) (SMP0078724); Cardiolipin Biosynthesis CL(18:1(11Z)/18:0/22:5(4Z,7Z,10Z,13Z,16Z)/18:1(9Z)) (SMP0078725); Cardiolipin Biosynthesis CL(18:1(11Z)/18:0/22:5(4Z,7Z,10Z,13Z,16Z)/22:5(4Z,7Z,10Z,13Z,16Z)) (SMP0078726); Cardiolipin Biosynthesis CL(18:1(11Z)/18:0/22:5(4Z,7Z,10Z,13Z,16Z)/22:5(7Z,10Z,13Z,16Z,19Z)) (SMP0078727); Cardiolipin Biosynthesis CL(18:1(11Z)/18:0/22:5(7Z,10Z,13Z,16Z,19Z)/18:0) (SMP0078728); Cardiolipin Biosynthesis CL(18:1(11Z)/18:0/22:5(7Z,10Z,13Z,16Z,19Z)/18:1(11Z)) (SMP0078729); Cardiolipin Biosynthesis CL(18:1(11Z)/18:0/22:5(7Z,10Z,13Z,16Z,19Z)/18:1(9Z)) (SMP0078730); Cardiolipin Biosynthesis CL(18:1(11Z)/18:0/22:5(7Z,10Z,13Z,16Z,19Z)/22:5(4Z,7Z,10Z,13Z,16Z)) (SMP0078731); Cardiolipin Biosynthesis CL(18:1(11Z)/18:0/22:5(7Z,10Z,13Z,16Z,19Z)/22:5(7Z,10Z,13Z,16Z,19Z)) (SMP0078732); Cardiolipin Biosynthesis CL(18:1(11Z)/18:0/22:6(4Z,7Z,10Z,13Z,16Z,19Z)/18:0) (SMP0078733); Cardiolipin Biosynthesis CL(18:1(11Z)/18:0/22:6(4Z,7Z,10Z,13Z,16Z,19Z)/18:1(11Z)) (SMP0078734); Cardiolipin Biosynthesis CL(18:1(11Z)/18:0/22:6(4Z,7Z,10Z,13Z,16Z,19Z)/18:1(9Z)) (SMP0078735); Cardiolipin Biosynthesis CL(18:1(11Z)/18:0/22:6(4Z,7Z,10Z,13Z,16Z,19Z)/22:6(4Z,7Z,10Z,13Z,16Z,19Z)) (SMP0078736); Cardiolipin Biosynthesis CL(18:1(11Z)/18:1(11Z)/18:1(11Z)/18:1(11Z)) (SMP0078737); Cardiolipin Biosynthesis CL(18:1(11Z)/18:1(11Z)/18:1(11Z)/18:1(9Z)) (SMP0078738); Cardiolipin Biosynthesis CL(18:1(11Z)/18:1(11Z)/18:1(11Z)/18:2(9Z,12Z)) (SMP0078739); Cardiolipin Biosynthesis CL(18:1(11Z)/18:1(11Z)/18:1(11Z)/20:4(5Z,8Z,11Z,14Z)) (SMP0078740); Cardiolipin Biosynthesis CL(18:1(11Z)/18:1(11Z)/18:1(11Z)/22:5(4Z,7Z,10Z,13Z,16Z)) (SMP0078741); Cardiolipin Biosynthesis CL(18:1(11Z)/18:1(11Z)/18:1(11Z)/22:5(7Z,10Z,13Z,16Z,19Z)) (SMP0078742); Cardiolipin Biosynthesis CL(18:1(11Z)/18:1(11Z)/18:1(11Z)/22:6(4Z,7Z,10Z,13Z,16Z,19Z)) (SMP0078743); Cardiolipin Biosynthesis CL(18:1(11Z)/18:1(11Z)/18:1(9Z)/16:0) (SMP0078744); Cardiolipin Biosynthesis CL(18:1(11Z)/18:1(11Z)/18:1(9Z)/16:1(9Z)) (SMP0078745); Cardiolipin Biosynthesis CL(18:1(11Z)/18:1(11Z)/18:1(9Z)/18:0) (SMP0078746); Cardiolipin Biosynthesis CL(18:1(11Z)/18:1(11Z)/18:1(9Z)/18:1(11Z)) (SMP0078747); Cardiolipin Biosynthesis CL(18:1(11Z)/18:1(11Z)/18:1(9Z)/18:1(9Z)) (SMP0078748); Cardiolipin Biosynthesis CL(18:1(11Z)/18:1(11Z)/18:1(9Z)/18:2(9Z,12Z)) (SMP0078749); Cardiolipin Biosynthesis CL(18:1(11Z)/18:1(11Z)/18:1(9Z)/20:4(5Z,8Z,11Z,14Z)) (SMP0078750); Cardiolipin Biosynthesis CL(18:1(11Z)/18:1(11Z)/18:1(9Z)/22:5(4Z,7Z,10Z,13Z,16Z)) (SMP0078751); Cardiolipin Biosynthesis CL(18:1(11Z)/18:1(11Z)/18:1(9Z)/22:5(7Z,10Z,13Z,16Z,19Z)) (SMP0078752); Cardiolipin Biosynthesis CL(18:1(11Z)/18:1(11Z)/18:1(9Z)/22:6(4Z,7Z,10Z,13Z,16Z,19Z)) (SMP0078753); Cardiolipin Biosynthesis CL(18:1(11Z)/18:1(11Z)/18:2(9Z,12Z)/16:0) (SMP0078754); Cardiolipin Biosynthesis CL(18:1(11Z)/18:1(11Z)/18:2(9Z,12Z)/16:1(9Z)) (SMP0078755); Cardiolipin Biosynthesis CL(18:1(11Z)/18:1(11Z)/18:2(9Z,12Z)/18:0) (SMP0078756); Cardiolipin Biosynthesis CL(18:1(11Z)/18:1(11Z)/18:2(9Z,12Z)/18:1(11Z)) (SMP0078757); Cardiolipin Biosynthesis CL(18:1(11Z)/18:1(11Z)/18:2(9Z,12Z)/18:1(9Z)) (SMP0078758); Cardiolipin Biosynthesis CL(18:1(11Z)/18:1(11Z)/18:2(9Z,12Z)/18:2(9Z,12Z)) (SMP0078759); Cardiolipin Biosynthesis CL(18:1(11Z)/18:1(11Z)/18:2(9Z,12Z)/20:4(5Z,8Z,11Z,14Z)) (SMP0078760); Cardiolipin Biosynthesis CL(18:1(11Z)/18:1(11Z)/18:2(9Z,12Z)/22:5(4Z,7Z,10Z,13Z,16Z)) (SMP0078761); Cardiolipin Biosynthesis CL(18:1(11Z)/18:1(11Z)/18:2(9Z,12Z)/22:5(7Z,10Z,13Z,16Z,19Z)) (SMP0078762); Cardiolipin Biosynthesis CL(18:1(11Z)/18:1(11Z)/18:2(9Z,12Z)/22:6(4Z,7Z,10Z,13Z,16Z,19Z)) (SMP0078763); Cardiolipin Biosynthesis CL(18:1(11Z)/18:1(11Z)/20:4(5Z,8Z,11Z,14Z)/16:0) (SMP0078764); Cardiolipin Biosynthesis CL(18:1(11Z)/18:1(11Z)/20:4(5Z,8Z,11Z,14Z)/16:1(9Z)) (SMP0078765); Cardiolipin Biosynthesis CL(18:1(11Z)/18:1(11Z)/20:4(5Z,8Z,11Z,14Z)/18:0) (SMP0078766); Cardiolipin Biosynthesis CL(18:1(11Z)/18:1(11Z)/20:4(5Z,8Z,11Z,14Z)/18:1(11Z)) (SMP0078767); Cardiolipin Biosynthesis CL(18:1(11Z)/18:1(11Z)/20:4(5Z,8Z,11Z,14Z)/18:1(9Z)) (SMP0078768); Cardiolipin Biosynthesis CL(18:1(11Z)/18:1(11Z)/20:4(5Z,8Z,11Z,14Z)/18:2(9Z,12Z)) (SMP0078769); Cardiolipin Biosynthesis CL(18:1(11Z)/18:1(11Z)/20:4(5Z,8Z,11Z,14Z)/20:4(5Z,8Z,11Z,14Z)) (SMP0078770); Cardiolipin Biosynthesis CL(18:1(11Z)/18:1(11Z)/20:4(5Z,8Z,11Z,14Z)/22:5(4Z,7Z,10Z,13Z,16Z)) (SMP0078771); Cardiolipin Biosynthesis CL(18:1(11Z)/18:1(11Z)/20:4(5Z,8Z,11Z,14Z)/22:5(7Z,10Z,13Z,16Z,19Z)) (SMP0078772); Cardiolipin Biosynthesis CL(18:1(11Z)/18:1(11Z)/20:4(5Z,8Z,11Z,14Z)/22:6(4Z,7Z,10Z,13Z,16Z,19Z)) (SMP0078773); Cardiolipin Biosynthesis CL(18:1(11Z)/18:1(11Z)/22:5(4Z,7Z,10Z,13Z,16Z)/16:0) (SMP0078774); Cardiolipin Biosynthesis CL(18:1(11Z)/18:1(11Z)/22:5(4Z,7Z,10Z,13Z,16Z)/16:1(9Z)) (SMP0078775); Cardiolipin Biosynthesis CL(18:1(11Z)/18:1(11Z)/22:5(4Z,7Z,10Z,13Z,16Z)/18:0) (SMP0078776); Cardiolipin Biosynthesis CL(18:1(11Z)/18:1(11Z)/22:5(4Z,7Z,10Z,13Z,16Z)/18:1(11Z)) (SMP0078777); Cardiolipin Biosynthesis CL(18:1(11Z)/18:1(11Z)/22:5(4Z,7Z,10Z,13Z,16Z)/18:1(9Z)) (SMP0078778); Cardiolipin Biosynthesis CL(18:1(11Z)/18:1(11Z)/22:5(4Z,7Z,10Z,13Z,16Z)/18:2(9Z,12Z)) (SMP0078779); Cardiolipin Biosynthesis CL(18:1(11Z)/18:1(11Z)/22:5(4Z,7Z,10Z,13Z,16Z)/20:4(5Z,8Z,11Z,14Z)) (SMP0078780); Cardiolipin Biosynthesis CL(18:1(11Z)/18:1(11Z)/22:5(4Z,7Z,10Z,13Z,16Z)/22:5(4Z,7Z,10Z,13Z,16Z)) (SMP0078781); Cardiolipin Biosynthesis CL(18:1(11Z)/18:1(11Z)/22:5(4Z,7Z,10Z,13Z,16Z)/22:5(7Z,10Z,13Z,16Z,19Z)) (SMP0078782); Cardiolipin Biosynthesis CL(18:1(11Z)/18:1(11Z)/22:5(4Z,7Z,10Z,13Z,16Z)/22:6(4Z,7Z,10Z,13Z,16Z,19Z)) (SMP0078783); Cardiolipin Biosynthesis CL(18:1(11Z)/18:1(11Z)/22:5(7Z,10Z,13Z,16Z,19Z)/16:0) (SMP0078784); Cardiolipin Biosynthesis CL(18:1(11Z)/18:1(11Z)/22:5(7Z,10Z,13Z,16Z,19Z)/16:1(9Z)) (SMP0078785); Cardiolipin Biosynthesis CL(18:1(11Z)/18:1(11Z)/22:5(7Z,10Z,13Z,16Z,19Z)/18:0) (SMP0078786); Cardiolipin Biosynthesis CL(18:1(11Z)/18:1(11Z)/22:5(7Z,10Z,13Z,16Z,19Z)/18:1(11Z)) (SMP0078787); Cardiolipin Biosynthesis CL(18:1(11Z)/18:1(11Z)/22:5(7Z,10Z,13Z,16Z,19Z)/18:1(9Z)) (SMP0078788); Cardiolipin Biosynthesis CL(18:1(11Z)/18:1(11Z)/22:5(7Z,10Z,13Z,16Z,19Z)/18:2(9Z,12Z)) (SMP0078789); Cardiolipin Biosynthesis CL(18:1(11Z)/18:1(11Z)/22:5(7Z,10Z,13Z,16Z,19Z)/20:4(5Z,8Z,11Z,14Z)) (SMP0078790); Cardiolipin Biosynthesis CL(18:1(11Z)/18:1(11Z)/22:5(7Z,10Z,13Z,16Z,19Z)/22:5(4Z,7Z,10Z,13Z,16Z)) (SMP0078791); Cardiolipin Biosynthesis CL(18:1(11Z)/18:1(11Z)/22:5(7Z,10Z,13Z,16Z,19Z)/22:5(7Z,10Z,13Z,16Z,19Z)) (SMP0078792); Cardiolipin Biosynthesis CL(18:1(11Z)/18:1(11Z)/22:5(7Z,10Z,13Z,16Z,19Z)/22:6(4Z,7Z,10Z,13Z,16Z,19Z)) (SMP0078793); Cardiolipin Biosynthesis CL(18:1(11Z)/18:1(11Z)/22:6(4Z,7Z,10Z,13Z,16Z,19Z)/16:0) (SMP0078794); Cardiolipin Biosynthesis CL(18:1(11Z)/18:1(11Z)/22:6(4Z,7Z,10Z,13Z,16Z,19Z)/16:1(9Z)) (SMP0078795); Cardiolipin Biosynthesis CL(18:1(11Z)/18:1(11Z)/22:6(4Z,7Z,10Z,13Z,16Z,19Z)/18:0) (SMP0078796); Cardiolipin Biosynthesis CL(18:1(11Z)/18:1(11Z)/22:6(4Z,7Z,10Z,13Z,16Z,19Z)/18:1(11Z)) (SMP0078797); Cardiolipin Biosynthesis CL(18:1(11Z)/18:1(11Z)/22:6(4Z,7Z,10Z,13Z,16Z,19Z)/18:1(9Z)) (SMP0078798); Cardiolipin Biosynthesis CL(18:1(11Z)/18:1(11Z)/22:6(4Z,7Z,10Z,13Z,16Z,19Z)/18:2(9Z,12Z)) (SMP0078799); Cardiolipin Biosynthesis CL(18:1(11Z)/18:1(11Z)/22:6(4Z,7Z,10Z,13Z,16Z,19Z)/20:4(5Z,8Z,11Z,14Z)) (SMP0078800); Cardiolipin Biosynthesis CL(18:1(11Z)/18:1(11Z)/22:6(4Z,7Z,10Z,13Z,16Z,19Z)/22:5(4Z,7Z,10Z,13Z,16Z)) (SMP0078801); Cardiolipin Biosynthesis CL(18:1(11Z)/18:1(11Z)/22:6(4Z,7Z,10Z,13Z,16Z,19Z)/22:5(7Z,10Z,13Z,16Z,19Z)) (SMP0078802); Cardiolipin Biosynthesis CL(18:1(11Z)/18:1(11Z)/22:6(4Z,7Z,10Z,13Z,16Z,19Z)/22:6(4Z,7Z,10Z,13Z,16Z,19Z)) (SMP0078803); Cardiolipin Biosynthesis CL(18:1(11Z)/18:1(9Z)/18:1(11Z)/18:1(9Z)) (SMP0078804); Cardiolipin Biosynthesis CL(18:1(11Z)/18:1(9Z)/18:1(11Z)/18:2(9Z,12Z)) (SMP0078805); Cardiolipin Biosynthesis CL(18:1(11Z)/18:1(9Z)/18:1(11Z)/20:4(5Z,8Z,11Z,14Z)) (SMP0078806); Cardiolipin Biosynthesis CL(18:1(11Z)/18:1(9Z)/18:1(11Z)/22:5(4Z,7Z,10Z,13Z,16Z)) (SMP0078807); Cardiolipin Biosynthesis CL(18:1(11Z)/18:1(9Z)/18:1(11Z)/22:5(7Z,10Z,13Z,16Z,19Z)) (SMP0078808); Cardiolipin Biosynthesis CL(18:1(11Z)/18:1(9Z)/18:1(11Z)/22:6(4Z,7Z,10Z,13Z,16Z,19Z)) (SMP0078809); Cardiolipin Biosynthesis CL(18:1(11Z)/18:1(9Z)/18:1(9Z)/16:0) (SMP0078810); Cardiolipin Biosynthesis CL(18:1(11Z)/18:1(9Z)/18:1(9Z)/16:1(9Z)) (SMP0078811); Cardiolipin Biosynthesis CL(18:1(11Z)/18:1(9Z)/18:1(9Z)/18:0) (SMP0078812); Cardiolipin Biosynthesis CL(18:1(11Z)/18:1(9Z)/18:1(9Z)/18:1(11Z)) (SMP0078813); Cardiolipin Biosynthesis CL(18:1(11Z)/18:1(9Z)/18:1(9Z)/18:1(9Z)) (SMP0078814); Cardiolipin Biosynthesis CL(18:1(11Z)/18:1(9Z)/18:1(9Z)/18:2(9Z,12Z)) (SMP0078815); Cardiolipin Biosynthesis CL(18:1(11Z)/18:1(9Z)/18:1(9Z)/20:4(5Z,8Z,11Z,14Z)) (SMP0078816); Cardiolipin Biosynthesis CL(18:1(11Z)/18:1(9Z)/18:1(9Z)/22:5(4Z,7Z,10Z,13Z,16Z)) (SMP0078817); Cardiolipin Biosynthesis CL(18:1(11Z)/18:1(9Z)/18:1(9Z)/22:5(7Z,10Z,13Z,16Z,19Z)) (SMP0078818); Cardiolipin Biosynthesis CL(18:1(11Z)/18:1(9Z)/18:1(9Z)/22:6(4Z,7Z,10Z,13Z,16Z,19Z)) (SMP0078819); Cardiolipin Biosynthesis CL(18:1(11Z)/18:1(9Z)/18:2(9Z,12Z)/16:0) (SMP0078820); Cardiolipin Biosynthesis CL(18:1(11Z)/18:1(9Z)/18:2(9Z,12Z)/16:1(9Z)) (SMP0078821); Cardiolipin Biosynthesis CL(18:1(11Z)/18:1(9Z)/18:2(9Z,12Z)/18:0) (SMP0078822); Cardiolipin Biosynthesis CL(18:1(11Z)/18:1(9Z)/18:2(9Z,12Z)/18:1(11Z)) (SMP0078823); Cardiolipin Biosynthesis CL(18:1(11Z)/18:1(9Z)/18:2(9Z,12Z)/18:1(9Z)) (SMP0078824); Cardiolipin Biosynthesis CL(18:1(11Z)/18:1(9Z)/18:2(9Z,12Z)/18:2(9Z,12Z)) (SMP0078825); Cardiolipin Biosynthesis CL(18:1(11Z)/18:1(9Z)/18:2(9Z,12Z)/20:4(5Z,8Z,11Z,14Z)) (SMP0078826); Cardiolipin Biosynthesis CL(18:1(11Z)/18:1(9Z)/18:2(9Z,12Z)/22:5(4Z,7Z,10Z,13Z,16Z)) (SMP0078827); Cardiolipin Biosynthesis CL(18:1(11Z)/18:1(9Z)/18:2(9Z,12Z)/22:5(7Z,10Z,13Z,16Z,19Z)) (SMP0078828); Cardiolipin Biosynthesis CL(18:1(11Z)/18:1(9Z)/18:2(9Z,12Z)/22:6(4Z,7Z,10Z,13Z,16Z,19Z)) (SMP0078829); Cardiolipin Biosynthesis CL(18:1(11Z)/18:1(9Z)/20:4(5Z,8Z,11Z,14Z)/16:0) (SMP0078830); Cardiolipin Biosynthesis CL(18:1(11Z)/18:1(9Z)/20:4(5Z,8Z,11Z,14Z)/16:1(9Z)) (SMP0078831)

Protein: Dihydroxyacetone phosphate acyltransferase (gene GNPAT, UniProt A4IF87, BMDBP00212) (part 7 of 47)